SCF(COI1) ubiquitin ligase complex, variant CUL1-RBX1B-ASK18
Organism: Arabidopsis thaliana
Complex Portal accession: CPX-1466
Also called: Cullin-Really Interesting New Gene E3 Ligase 1; SCF-COI1 ubiquitin-ligase complex; CRL1 complex; Cullin-RING Ligase 1 complex; Cullin-RING ubiquitin Ligase 1 complex; Cullin-RING E3 ubiquitin ligase 1
Assembly: Heterotetramer

SCF(COI1) is a member of the SCF (Skp1-Cullin-F-box) E3 ubiquitin ligase family, which catalyse the last step of ubiquitination cascade, promoting transfer of ubiquitin from an E2 enzyme to form a covalent bond with a substrate lysine. It perceives jasmonate signal and degrades Jasmonate ZIM Domain (JAZ) proteins, which repress the transcription factor MYC2 (Q39204) that binds to cis-acting elements of jasmonate response genes.

Properties: CUL1 is rigid and elongated and functions as a scaffold in the complex. ASK18 binds to the N-terminal Cullin repeat region 1 of CUL1 (CR1) and acts as an adapter recruiting the F-box protein COI1 which binds jasmonate and the substrate JAZ proteins. RBX1B binds to the C-terminal cullin-homology domain of CUL1 (CH) and recruits the E2 enzyme. N-terminal tri-helical F-box motif of COI1 binds to ASK18 via its C-terminal horseshoe-shaped solenoid domain formed by 18 tandem leucine-rich repeats (LRR). The top surface of the COI1 LRR domain has three long intra-repeat loops (loop-2, loop-12 and loop-14) that are involved in hormone and polypeptide substrate binding. The short Glu200-Val220 sequence of JAZ family protein TIFY10A (Q9LMA8) functions as the JAZ1 degron. Inositol pentakisphosphate functions as a cofactor of COI1 and potentiates jasmonate perception by the complex.

Gene Ontology: SCF ubiquitin ligase complex (GO:0019005); jasmonic acid mediated signaling pathway (GO:0009867); response to jasmonic acid (GO:0009753)

Components:
- jasmonates (CHEBI:24937), 1 copy
- zinc(2+) (CHEBI:29105), 3 copies
- COI1 (Coronatine-insensitive protein 1, UniProt O04197), 1 copy
- CUL1 (Cullin-1, UniProt Q94AH6), 1 copy
- RBX1B (RING-box protein 1b, UniProt Q9M2B0), 1 copy
- ASK18 (SKP1-like protein 18, UniProt Q9SY65), 1 copy

EC: 2.3.2.27
Evidence: biological system reconstruction evidence based on inference from background scientific knowledge used in manual assertion (ECO:0005547)
References: PMID 21554755, PMID 20927106